Impact of TRPV1 on Cancer Pathogenesis and Therapy: A Systematic Review
The Impact of TRPV1 on Cancer Pathogenesis and Therapy: A Systematic Review. Li Li, et al. Int J Biol Sci. 2021;17(8):2034-2049. PMC8193258, F3

Interaction between TRPV1 and tumor microenvironment. Using transgenic mice, TRPV1 was shown to regulate TGF-β, which is the major factor that activates fibroblasts and transforms the fibroblasts into CAF. The CAF can secret several cytokines and factors, most of which are TME components, e.g., MMPs (regulates collagen in ECM), TNF-α and IL-6 (trigger inflammation), and VEGF (promotes angiogenesis). In cancer cells, TRPV1 was shown to regulate the expression of several inflammation factors, probably through NFκB and STAT signaling pathways. In immunocytes, TRPV1 is important for T-cell signal transduction. Additionally, TRPV1 can regulate the ECM by promoting TIMP-1 expression. In turn, fibulin 5, an ECM component, downregulates TRPV1 expression in cancer cells. Furthermore, TRPV1 was shown to promote angiogenesis by mediating Ca2+ influx and, subsequently, activating the AKT-CaMKII-eNOS signal pathway. The TRPV1 channel function can also be elicited by VEGF, but it is unclear if it shares the same downstream signal.
